Candidate Homo sapiens genes, from OCR of the figure and alias matching: BCL2, BAX, WNT3A

Caption: Nanomaterial-based DDSs treat OA by targeting chondrocytes. Nanomedicines modified with different ligands target chondrocytes through the corresponding receptors on chondrocytes to release functional drugs. Different nanomedicines regulate chondrocytes through different mechanisms. Nanomedicines down-regulate signaling pathways such as NF-kB, VEGF, Notch, β-catenin and Wnt3a, and up-regulate signaling pathways such as PI3K/AKT and AMPK. Nanomedicines also up-regulate cartilage degradation, apoptosis, inflammation and autophagy related genes, such as collagen, aggrecan, Bcl-2, IL-4, IL-10, and LC3, thereby inhibiting inflammation, apoptosis, extracellular matrix degradation and oxidative stress, and promoting autophagy
Paper: Nanomaterial-Based Drug Delivery Systems Targeting Functional Cells for Osteoarthritis Treatment: Mechanisms, Challenges and Future Prospects. Hui Kong, et al. Int J Nanomedicine. 2025;20(NA). PMC12039932, F5
Pathway figure: Nanomaterial-based DDSs treat OA by targeting chondrocytes
